TRNA-queuosine biosynthesis in Halothermothrix orenii (strain H 168 / OCM 544 / DSM 9562)

Class: tRNA modification

Member: S-adenosylmethionine:tRNA ribosyltransferase-isomerase, gene queA (Hore_12300), UniProt B8CXG1, EC 2.4.99.17
  7-aminomethyl-7-carbaguanosine(34) in tRNA + S-adenosyl-L-methionine = epoxyqueuosine(34) in tRNA + adenine + L-methionine + 2 H(+) [RHEA:32155]
  Location: Cytoplasm
  Evidence for the pathway: by sequence model
Member: Queuine tRNA-ribosyltransferase, gene tgt (Hore_12290), UniProt B8CXG0, EC 2.4.2.29
  7-aminomethyl-7-carbaguanine + guanosine(34) in tRNA = 7-aminomethyl-7-carbaguanosine(34) in tRNA + guanine [RHEA:24104]
  Cofactors: Zn(2+)
  Evidence for the pathway: by sequence model
